Organism: Mus musculus
Assembly: Heterodimer

Components:
Gli1 (Transcription activator GLI1, UniProt P47806), 1 copy
Sufu (Suppressor of fused homolog, UniProt Q9Z0P7), 1 copy

Evidence: biological system reconstruction evidence based on orthology evidence used in manual assertion (ECO:0005544)

Complex: GLI1-SUFU complex
Complex Portal accession: CPX-147
Also called: SUFU-GLI1 complex

Transcriptional modulator complex, the formation of which regulates the activity of GLI transcription factors. Role as a negative regulator of the hedgehog-signalling network and plays a fundamental role in the control of development, cell proliferation and differentiation.

Properties: GLI binding causes major conformational changes in SUFU, stabilizing SUFU in a "closed" state. The "open" conformation of SUFU is promoted by Hedgehog signalling, when it dissociates from GLI.

Gene Ontology: GLI-SUFU complex (GO:1990788); regulation of DNA-templated transcription (GO:0006355)